detomidine
Type: synthetic organic

Targets:
1. α2A-adrenoceptor [ADRA2A] (agonist; pIC50 8.4; human; PMID 36101495)
2. α2A-adrenoceptor [ADRA2A] (agonist; pKi 7.4; human; PMID 36101495)
3. α2B-adrenoceptor [ADRA2B] (agonist; pKi 7.2; human; PMID 36101495)
4. α2B-adrenoceptor [ADRA2B] (agonist; pIC50 10.2; human; PMID 36101495)
5. α2C-adrenoceptor [ADRA2C] (agonist; pIC50 8.5; human; PMID 36101495)
6. α2C-adrenoceptor [ADRA2C] (agonist; pKi 7.1; human; PMID 36101495)